Bioproduct diversification, strain development, and industrial deployment of D-xylose-fermenting yeasts
Biotechnological applications of D-xylose-fermenting autochthonous yeasts in lignocellulosic biorefineries. Demitreo Duarte Machado, et al. Biotechnol Biofuels Bioprod. 2026;19(NA). PMC13270690, F3

Bioproduct diversification, strain development, and industrial deployment of D-xylose-fermenting yeasts. A Diversification of bioproducts derived from D-xylose metabolism. After uptake by pentose transporters, D-xylose is converted through oxidoreductive or isomerase pathways and enters central metabolism, linking the pentose phosphate pathway, glycolysis, and the TCA cycle. Carbon flux can be directed toward ethanol, xylitol, organic acids (e.g., lactic or succinic acid), or aromatic precursors, while hydrolytic enzymes such as cellulases and xylanases contribute to lignocellulose breakdown. B Integration of lignocellulosic biomass processing into fermentation pipelines, where pretreatment and enzymatic hydrolysis generate D-xylose-rich hydrolysates that feed distinct production lines (ethanol, xylitol, or organic acids) under integrated biorefinery schemes. C Yeast discovery and improvement workflow, including ecological prospecting, selective cultivation in D-xylose media, adaptive evolution under inhibitor stress, and phenotypic screening to identify robust strains. D Genetic and omics-based engineering strategies involving targeted gene deletions, insertions, and pathway rewiring, supported by genomics, transcriptomics, proteomics, and metabolomics, together with synthetic biology tools such as RFOSC, Gibson Assembly, and SLIC. E Industrial validation through fermentation of lignocellulosic hydrolysates in bioreactors, enabling iterative optimization of strain performance and scalable bioprocess deployment. Abbreviations: XR, xylose reductase; XDH, xylitol dehydrogenase; XI, xylose isomerase; ADH, alcohol dehydrogenase; LDH, lactate dehydrogenase
